C1a-C1b:*-C8y:C1d-C1d; C1d-C1d:C8y+*-*+O1a:C1a+C1b+C8y-C1b+C1b+C8y; C8y-C8y:C1d+*-*+C1b:C8x+C8x-C8x+C8x
KEGG reaction class RC01696 (atom-type changes at the reaction centre, the different atoms and the matched atoms)

Substrate-product pairs
2,2-Bis(4-hydroxyphenyl)-1-propanol / 2,3-Bis(4-hydroxyphenyl)-1,2-propanediol

Reactions
2,2-Bis(4-hydroxyphenyl)-1-propanol + NADH + H+ + Oxygen <=> 2,3-Bis(4-hydroxyphenyl)-1,2-propanediol + NAD+ + H2O (R06888)
